MNXR143186: Acyl CoAlanosterol acyltransferase (yeast specific)

Reaction: 2 hexacosanoyl-CoA + 3 tetradecanoyl-CoA + 6 octadecanoyl-CoA + 4 hexadecanoyl-CoA + 54 (9Z)-octadecenoyl-CoA + 131 (9Z)-hexadecenoyl-CoA + 2 lanosterol = 2 Lanosterol ester (yeast specific) + 200 CoA
Not balanced or not checked.
Compounds:
- hexacosanoyl-CoA (MNXM1103880; chebi:64868), C47H82N7O17P3S, charge -4, SMILES CCCCCCCCCCCCCCCCCCCCCCCCCC(=O)SCCNC(=O)CCNC(=O)[C@H](O)C(C)(C)COP(=O)([O-])OP(=O)([O-])OC[C@H]1O[C@@H](N2C=NC3=C2N=CN=C3N)[C@H](O)[C@@H]1OP(=O)([O-])[O-]
- tetradecanoyl-CoA (MNXM1104283; chebi:57385), C35H58N7O17P3S, charge -4, SMILES CCCCCCCCCCCCCC(=O)SCCNC(=O)CCNC(=O)[C@H](O)C(C)(C)COP(=O)([O-])OP(=O)([O-])OC[C@H]1O[C@@H](N2C=NC3=C2N=CN=C3N)[C@H](O)[C@@H]1OP(=O)([O-])[O-]
- octadecanoyl-CoA (MNXM1104352; chebi:57394), C39H66N7O17P3S, charge -4, SMILES CCCCCCCCCCCCCCCCCC(=O)SCCNC(=O)CCNC(=O)[C@H](O)C(C)(C)COP(=O)([O-])OP(=O)([O-])OC[C@H]1O[C@@H](N2C=NC3=C2N=CN=C3N)[C@H](O)[C@@H]1OP(=O)([O-])[O-]
- hexadecanoyl-CoA (MNXM1106160; chebi:57379), C37H62N7O17P3S, charge -4, SMILES CCCCCCCCCCCCCCCC(=O)SCCNC(=O)CCNC(=O)[C@H](O)C(C)(C)COP(=O)([O-])OP(=O)([O-])OC[C@H]1O[C@@H](N2C=NC3=C2N=CN=C3N)[C@H](O)[C@@H]1OP(=O)([O-])[O-]
- (9Z)-octadecenoyl-CoA (MNXM1364155; chebi:57387), C39H64N7O17P3S, charge -4, SMILES CCCCCCCC/C=C\CCCCCCCC(=O)SCCNC(=O)CCNC(=O)[C@H](O)C(C)(C)COP(=O)([O-])OP(=O)([O-])OC[C@H]1O[C@@H](N2C=NC3=C2N=CN=C3N)[C@H](O)[C@@H]1OP(=O)([O-])[O-]
- (9Z)-hexadecenoyl-CoA (MNXM1364251; chebi:61540), C37H60N7O17P3S, charge -4, SMILES CCCCCC/C=C\CCCCCCCC(=O)SCCNC(=O)CCNC(=O)[C@H](O)C(C)(C)COP(=O)([O-])OP(=O)([O-])OC[C@H]1O[C@@H](N2C=NC3=C2N=CN=C3N)[C@H](O)[C@@H]1OP(=O)([O-])[O-]
- lanosterol (MNXM736942; chebi:16521), C30H50O, charge 0, SMILES CC(C)=CCC[C@@H](C)[C@H]1CC[C@@]2(C)C3=C(CC[C@]12C)[C@@]1(C)CC[C@H](O)C(C)(C)[C@@H]1CC3
- Lanosterol ester (yeast specific) (MNXM147133; biggM:lanostest_SC)
- CoA (MNXM727276; chebi:57287), C21H32N7O16P3S, charge -4, SMILES CC(C)(COP(=O)([O-])OP(=O)([O-])OC[C@H]1O[C@@H](N2C=NC3=C2N=CN=C3N)[C@H](O)[C@@H]1OP(=O)([O-])[O-])[C@@H](O)C(=O)NCCC(=O)NCCS

The same reaction in each source database:
- BiGG LANOSTAT_SC (Acyl CoAlanosterol acyltransferase (yeast specific)): Coenzyme A + 0.01 Lanosterol ester  yeast specific C1697H2999O101 = 0.655 Hexadecenoyl-CoA (n-C16:1CoA) + 0.27 Octadecenoyl-CoA (n-C18:1CoA) + 0.02 Palmitoyl-CoA (n-C16:0CoA) + 0.03 Stearoyl-CoA (n-C18:0CoA) + 0.015 Tetradecanoyl-CoA (n-C14:0CoA) + 0.01 Hexacosanoyl CoA  n C260CoA  C47H82N7O17P3S + 0.01 Lanosterol C30H50O
